Organism: Homo sapiens
Location: Mitochondrion inner membrane; Multi-pass membrane protein
General function: Involved in transporter activity
Specific function: Catalyzes the calcium-dependent exchange of cytoplasmic glutamate with mitochondrial aspartate across the mitochondrial inner membrane. May have a function in the urea cycle.
Domains: Mito_carr (PF00153)

Associated metabolites
Calcium; L-Aspartic acid (PMID 17213189, 17591776, 17237342, 17354380, 17228780)

Gene Ontology
Biological process: malate-aspartate shuttle; gluconeogenesis; ATP biosynthetic process; response to calcium ion
Cellular component: integral to plasma membrane; mitochondrial inner membrane
Component: organelle membrane; organelle inner membrane; membrane; mitochondrial inner membrane; cell part
Function: cation binding; ion binding; calcium ion binding; transporter activity; metal ion binding; binding
Molecular function: calcium ion binding; L-aspartate transmembrane transporter activity; L-glutamate transmembrane transporter activity
Process: establishment of localization; transmembrane transport; transport

References
PMID 15489334, PMID 19608861, PMID 12853948, PMID 10369257, PMID 10642534, PMID 10610724, PMID 11566871, PMID 11793471

Protein: Calcium-binding mitochondrial carrier protein Aralar2 (gene SLC25A13, UniProt Q9UJS0, HMDBP02333, locus 7q21.3); also called Citrin, Mitochondrial aspartate glutamate carrier 2, Solute carrier family 25 member 13